EC 6.1.1.20, phenylalanine---tRNA ligase (SABIO-RK enzyme)
Other names: L-phenylalanine:tRNAPhe ligase (AMP-forming); phenylalanyl-tRNA synthetase; phenylalanyl-transfer ribonucleate synthetase; phenylalanine-tRNA synthetase; phenylalanyl-transfer RNA synthetase; phenylalanyl-tRNA ligase; phenylalanyl-transfer RNA ligase; L-phenylalanyl-tRNA synthetase; phenylalanine translase
Class: Ligases > Forming carbon-oxygen bonds > Ligases forming aminoacyl-tRNA and related compounds

Reactions measured:
- ATP + L-Phenylalanine + tRNA(Phe) <-> Diphosphate + AMP + L-Phenylalanyl-tRNA(Phe)